Pathway figure: Diagram illustrating of the signaling pathways involved in CTT-mediated bladder cancer cell apoptosis
Paper: Cryptotanshinone Inhibites Bladder Cancer Cell Proliferation and Promotes Apoptosis via the PTEN/PI3K/AKT Pathway. Yadong Liu, et al. J Cancer. 2020;11(2):488-499. PMC6930428, F8
